RARS1 (Homo sapiens): relations recorded in PathBank
The pairs below are inferred automatically from reactions and complexes. Any citations are for those, not for the pair itself.

RARS1 catalyses a step that precedes the step catalysed by ADSL; AK1; AMPD1 [PMID 1429593, 8052601, 8078941, 8188258, 8449960, 9278442 and 5 more]; APRT; ASNS; DARS1; ENPP1; NARS1; PRPS1L1; SEPHS2.